Multiple signaling pathways are implicated in the regulation of autophagy by miRNA
Investigating autophagy and miRNAs as therapeutic targets in leukemia. Mutaz Jamal-Al-khreisat, et al. Discov Oncol. 2026 Dec;17(NA). PMC13100181, F3

Multiple signaling pathways are implicated in the regulation of autophagy by miRNA. Blue represents miRNAs intricate in autophagy regulation, and yellow indicates the targets of miRNA [90]

Text mining of the figure suggests these Homo sapiens genes: MTOR, FGF2, BECN1, ULK1, SNAR-E, ATG7, ATG12, ATG5, ATG16L1, ATG10
